Netilmicin Drug Metabolism Action Pathway (SMP0143385, PW145053)

Organism: Homo sapiens
Category: Metabolite Pathway / Drug Action

Compounds and other labels in the diagram:
Netilmicin